Organism: Homo sapiens
Type: enzyme
EC: 6.1.1.3
Location: Cytoplasm
General function: Involved in nucleotide binding
Domains: HGTP_anticodon (PF03129), tRNA-synt_2b (PF00587), TGS (PF02824), tRNA_SAD (PF07973)

Reactions
Adenosine triphosphate + L-Threonine + tRNA(Thr) = Adenosine monophosphate + Pyrophosphate + L-Threonyl-tRNA(Thr) (experimental data; R03663)

Associated metabolites
Adenosine monophosphate; L-Threonine; Pyrophosphate; Adenosine triphosphate; Phosphate

Pathways
Aminoacyl-tRNA biosynthesis (map00970)

Gene Ontology
Biological process: threonyl-tRNA aminoacylation
Cellular component: cytoplasm
Component: cytoplasm; intracellular part; cell part
Function: aminoacyl-trna ligase activity; ligase activity, forming aminoacyl-trna and related compounds; ligase activity, forming carbon-oxygen bonds; ligase activity; threonine-trna ligase activity; adenyl ribonucleotide binding; binding; nucleotide binding; catalytic activity; purine nucleoside binding; atp binding; adenyl nucleotide binding; nucleoside binding
Molecular function: threonine-tRNA ligase activity; ATP binding
Process: threonyl-trna aminoacylation; biosynthetic process; cellular macromolecule metabolic process; macromolecule metabolic process; metabolic process; translation; cellular macromolecule biosynthetic process; macromolecule biosynthetic process; trna aminoacylation for protein translation; trna aminoacylation; trna metabolic process; ncrna metabolic process; rna metabolic process

References
PMID 14702039, PMID 15489334, PMID 19413330

Protein: Probable threonine--tRNA ligase 2, cytoplasmic (gene TARSL2, UniProt A2RTX5, HMDBP09248, locus 15q26.3); also called ThrRS, Threonine--tRNA ligase, Threonyl-tRNA synthetase-like protein 2, Threonyl-tRNA synthetase